MNXR105707: Y+LAT2 Utilized transport

Reaction: Na(+) (MNXM27) [side 1] + L-serine (MNXM737787) [side 2] + L-tyrosine (MNXM76) [side 1] = Na(+) (MNXM27) [side 2] + L-serine (MNXM737787) [side 1] + L-tyrosine (MNXM76) [side 2]
Mass and charge balanced. Transport between compartments.
Compounds:
- Na(+) (MNXM27; chebi:29101), Na, charge 1, SMILES [Na+]
- L-serine (MNXM737787; chebi:33384), C3H7NO3, charge 0, SMILES [NH3+][C@@H](CO)C(=O)[O-]
- L-tyrosine (MNXM76; chebi:58315), C9H11NO3, charge 0, SMILES [NH3+][C@@H](CC1=CC=C(O)C=C1)C(=O)[O-]

The same reaction in each source database:
- BiGG r1780 (Y+LAT2 Utilized transport): Sodium [cytosol] + L-Tyrosine [cytosol] + L-Serine [extracellular] = L-Serine [cytosol] + Sodium [extracellular] + L-Tyrosine [extracellular]
- VMH r1780: Sodium [extracellular] + L-serine [cytosol] + L-tyrosine [extracellular] => Sodium [cytosol] + L-serine [extracellular] + L-tyrosine [cytosol]
